Olfr1453 (MGI:MGI:3031287)
GO-CAM causal activity model. Organism: Mus musculus.

Annotated activities:
- Or5b101 acts causally upstream of or within G protein-coupled receptor signaling pathway [sequence alignment: PMID 14611657]
- Or5b101 acts causally upstream of or within sensory perception of smell [sequence alignment: PMID 14611657]
- Or5b101 has olfactory receptor activity [sequence alignment: PMID 14611657]
Other statements:
- Or5b101 (located in membrane) [sequence alignment: PMID 14611657]